Reaction: (3R,2'S)-Myxol 2'-alpha-L-fucoside = (3S,2'S)-4-Ketomyxol 2'-alpha-L-fucoside
Not balanced or not checked.
Compounds:
- (3R,2'S)-Myxol 2'-alpha-L-fucoside (MNXM6336; chebi:80194), C46H66O7, charge 0, SMILES CC1=C(/C=C/C(C)=C/C=C/C(C)=C/C=C/C=C(C)/C=C/C=C(C)/C=C/C=C(C)/C=C/[C@H](O[C@@H]2O[C@@H](C)[C@@H](O)[C@@H](O)[C@@H]2O)C(C)(C)O)C(C)(C)C[C@H](O)C1
- (3S,2'S)-4-Ketomyxol 2'-alpha-L-fucoside (MNXM9421; chebi:80195), C46H64O8, charge 0, SMILES CC1=C(/C=C/C(C)=C/C=C/C(C)=C/C=C/C=C(C)/C=C/C=C(C)/C=C/C=C(C)/C=C/[C@H](O[C@@H]2O[C@@H](C)[C@@H](O)[C@@H](O)[C@@H]2O)C(C)(C)O)C(C)(C)C[C@H](O)C1=O

The same reaction in each source database:
- ModelSEED: (3R,2'S)-Myxol 2'-alpha-L-fucoside = (3S,2'S)-4-Ketomyxol 2'-alpha-L-fucoside

Names: R07557

Source identifiers: ModelSEED rxn07388
MetaNetX MNXR149974
